MNXR193519: reaction in the MetaNetX namespace

Reaction: UDP (MNXM1102128) + alpha-D-Glc-(1->4)-[beta-D-GlcNAc-(1->3)]-beta-D-Gal-(1->3)-alpha-D-GalNAc-(1->3)-alpha-D-GlcNAc-PP-undecaprenol (MNXM1132565) + H(+) (MNXM1) = beta-D-GlcNAc-(1->3)-beta-D-Gal-(1->3)-alpha-D-GalNAc-(1->3)-alpha-D-GlcNAc-PP-undecaprenol (MNXM1132564) + UDP-alpha-D-glucose (MNXM1364019)
Mass and charge balanced.
EC numbers: 2.4.1

The same reaction in each source database:
- MetaCyc RXN-21909: UDP-alpha-D-glucose + beta-D-GlcNAc-(1->3)-beta-D-Gal-(1->3)-alpha-D-GalNAc-(1->3)-alpha-D-GlcNAc-PP-undecaprenol => UDP + alpha-D-Glc-(1->4)-[beta-D-GlcNAc-(1->3)]-beta-D-Gal-(1->3)-alpha-D-GalNAc-(1->3)-alpha-D-GlcNAc-PP-undecaprenol + H+
